# The Prominin (Prominin) Family (TC 9.B.411)

Transporter Classification Database family. Class 9: Incompletely Characterized Transport Systems; subclass 9.B: Putative transport proteins. 5 transport systems.

9.B.411.1.1  Prominin-1 (PROM1; CD133) 865 aas and 8 TMSs in a 4 (N-terminal) + 2 (central) + 2 (C-terminal) arrangement.
Example: PROM1 of Homo sapiens
Protein: PROM1 (O43490) - Prominin-1 - Homo sapiens (Human) - 7 TMS - Apical cell membrane / Multi-pass membrane protein

9.B.411.1.2  Prominin-2 (PROM2) of 834 aas and 6 TMSs in an apparent 1 (N-terminal) +2 + 2 + 1 (C-terminal) TMS arrangement (Jászai et al. 2020). Nuclear export of PROM2 is regulated by CRM1 (TC# 1 I 1.1.3) and affects the sensitivity of ferroptosis in gastric cancer (Zhang et al. 2025).
Example: PROM2 of Homo sapiens
Protein: PROM2 (Q8N271) - Prominin-2 - Homo sapiens (Human) - 6 TMS - Apical cell membrane / Multi-pass membrane protein

9.B.411.1.3  Prominin-like-3 (Prominin-3) of 830 aas and 6 TMSs in a 1 + 2 + 2 + 1 TMS arrangement (Jászai et al. 2020).
Example: PROM3 of Danio rerio (Zebrafish) (Brachydanio rerio)
Protein: V9HVW9 - Prominin-like 3 - Danio rerio (Zebrafish) - 5 TMS - Cell projection / Multi-pass membrane protein

9.B.411.1.4  Prominin (PROM) isoform C pf 911 aas and 5 TMSs in a 2 + 2 + 1 (C-terminal) TMS arrangement.
Example: PROM of Drosophila melanogaster (Fruit fly)
Protein: prom (Q8MLN9) - Prominin, isoform C - Drosophila melanogaster (Fruit fly) - 5 TMS - Membrane / Multi-pass membrane protein

9.B.411.1.5  Prominin-like protein of 836 aas and 5 TMSs in a 2 + 2 + 1 TMS arrangement.
Example: PROM of Sarcoptes scabiei
Protein: KPM02837.1 - prominin protein-like protein - Sarcoptes scabiei - 5 TMS